Curated chemical-gene interactions, Comparative Toxicogenomics Database
Organism: organism not stated

The compound results in increased activity of:
- ADRB2 (PMID 3957482)

The compound results in increased activity of protein:
- ADRB2 (PMID 1115162)

Interactions in context:
- Propranolol inhibits the reaction [[the compound binds to and results in increased activity of ADRB2 protein] which results in increased abundance of Cyclic AMP] (PMID 17718540)
- the compound binds to and results in increased activity of ADRB2 protein (PMID 17400887, 17480040, 17718540)
- [the compound binds to and results in increased activity of ADRB2 protein] which results in increased abundance of Cyclic AMP (PMID 17480040, 17718540)

Compound: Terbutaline (MeSH D013726)
